GABAergic synapse - Homo sapiens (human)
KEGG pathway hsa04727
Organism: Homo sapiens (human) (Eukaryotes > Animals > Mammals > Primates)
Class: Organismal Systems > Nervous system

Gamma aminobutyric acid (GABA) is the most abundant inhibitory neurotransmitter in the mammalian central nervous system (CNS). When released in the synaptic cleft, GABA binds to three major classes of receptors: GABAA, GABAB, and GABAC receptors. GABAA and GABAC receptors are ionotropic and mediate fast GABA responses by triggering chloride channel openings, while GABAB receptors are metabotropic and mediate slower GABA responses by activating G-proteins and influencing second messenger systems. GABAA receptors, the major sites for fast inhibitory neurotransmission in the CNS, are regulated by phosphorylation mechanisms, affecting both their functional properties and their cell surface mobility and trafficking. GABA release by the presynaptic terminal is negatively regulated by GABAB autoreceptors, and is cleared from the extracellular space by GABA transporters (GATs) located either on the presynaptic terminal or neighboring glial cells.

Interactions and regulation:
Key: -> activation, -| inhibition, => induced expression, =| repressed expression, --- binding, -+- dissociation, ..> indirect effect, -/- lost interaction, ... state change.
TRAK2 --- GABRA1 group (GABRA1, GABRA2, GABRA3, GABRA4, GABRA5, GABRA6, GABRB1, GABRB2, GABRB3, GABRD, GABRE, GABRG1, GABRG2, GABRG3, GABRP, GABRQ)
GABRA1 group --- PLCL1
GABRA1 group --- HAP1
GABARAP/GABARAPL2/GABARAPL1 --- GABRA1 group
GABRA1 group --- NSF
4-Aminobutanoate -> GABBR1/GABBR2; GABRA1 group; GABRR3/GABRR1/GABRR2
GABBR1/GABBR2 -> GNB5 group (GNB5, GNAI1, GNAI2, GNAI3, GNAO1, GNB1, GNB2, GNB3, GNG3, GNG4, GNG5, GNG7, GNG10, GNG11, GNGT1, GNGT2, GNG13, GNG2, GNG12, GNB4, GNG8)
GNB5 group -| ADCY1 group (ADCY1, ADCY2, ADCY3, ADCY5, ADCY6, ADCY7, ADCY8, ADCY9, ADCY4); CACNA1A/CACNA1B
ADCY1 group -> 3',5'-Cyclic AMP
3',5'-Cyclic AMP -> PRKACA/PRKACB/PRKACG
GABRA1 group --- GPHN
GNB5 group -> KCNJ6
GNB5 group -| CACNA1A group (CACNA1A, CACNA1B, CACNA1C, CACNA1D, CACNA1F, CACNA1S)

Genes:
GPHN (10243): gephyrin [K15376; EC 2.10.1.1, 2.7.7.75]
GNB5 (10681): G protein subunit beta 5 [K04539]
ADCY1 (107): adenylate cyclase 1 [K08041; EC 4.6.1.1]
ADCY2 (108): adenylate cyclase 2 [K08042; EC 4.6.1.1]
ADCY3 (109): adenylate cyclase 3 [K08043; EC 4.6.1.1]
SLC38A3 (10991): solute carrier family 38 member 3 [K13576]
ADCY5 (111): adenylate cyclase 5 [K08045; EC 4.6.1.1]
ADCY6 (112): adenylate cyclase 6 [K08046; EC 4.6.1.1]
ADCY7 (113): adenylate cyclase 7 [K08047; EC 4.6.1.1]
GABARAP (11337): GABA type A receptor-associated protein [K08341]
GABARAPL2 (11345): GABA type A receptor associated protein like 2 [K08341]
ADCY8 (114): adenylate cyclase 8 [K08048; EC 4.6.1.1]
ADCY9 (115): adenylate cyclase 9 [K08049; EC 4.6.1.1]
SLC32A1 (140679): solute carrier family 32 member 1 [K15015]
ABAT (18): 4-aminobutyrate aminotransferase [K13524; EC 2.6.1.19, 2.6.1.22]
ADCY4 (196883): adenylate cyclase 4 [K08044; EC 4.6.1.1]
GABRR3 (200959): gamma-aminobutyric acid type A receptor subunit rho3 [K05190]
GABARAPL1 (23710): GABA type A receptor associated protein like 1 [K08341]
GABBR1 (2550): gamma-aminobutyric acid type B receptor subunit 1 [K04615]
GABRA1 (2554): gamma-aminobutyric acid type A receptor subunit alpha1 [K05175]
GABRA2 (2555): gamma-aminobutyric acid type A receptor subunit alpha2 [K05175]
GABRA3 (2556): gamma-aminobutyric acid type A receptor subunit alpha3 [K05175]
GABRA4 (2557): gamma-aminobutyric acid type A receptor subunit alpha4 [K05175]
GABRA5 (2558): gamma-aminobutyric acid type A receptor subunit alpha5 [K05175]
GABRA6 (2559): gamma-aminobutyric acid type A receptor subunit alpha6 [K05175]
GABRB1 (2560): gamma-aminobutyric acid type A receptor subunit beta1 [K05181]
GABRB2 (2561): gamma-aminobutyric acid type A receptor subunit beta2 [K05181]
GABRB3 (2562): gamma-aminobutyric acid type A receptor subunit beta3 [K05181]
GABRD (2563): gamma-aminobutyric acid type A receptor subunit delta [K05184]
GABRE (2564): gamma-aminobutyric acid type A receptor subunit epsilon [K05185]
GABRG1 (2565): gamma-aminobutyric acid type A receptor subunit gamma1 [K05186]
GABRG2 (2566): gamma-aminobutyric acid type A receptor subunit gamma2 [K05186]
GABRG3 (2567): gamma-aminobutyric acid type A receptor subunit gamma3 [K05186]
GABRP (2568): gamma-aminobutyric acid type A receptor subunit pi [K05189]
GABRR1 (2569): gamma-aminobutyric acid type A receptor subunit rho1 [K05190]
GABRR2 (2570): gamma-aminobutyric acid type A receptor subunit rho2 [K05190]
GAD1 (2571): glutamate decarboxylase 1 [K01580; EC 4.1.1.15]
GAD2 (2572): glutamate decarboxylase 2 [K01580; EC 4.1.1.15]
GLS2 (27165): glutaminase 2 [K01425; EC 3.5.1.2]
GLS (2744): glutaminase [K01425; EC 3.5.1.2]
GLUL (2752): glutamate-ammonia ligase [K01915; EC 6.3.1.2]
GNAI1 (2770): G protein subunit alpha i1 [K04630]
GNAI2 (2771): G protein subunit alpha i2 [K04630]
GNAI3 (2773): G protein subunit alpha i3 [K04630]
GNAO1 (2775): G protein subunit alpha o1 [K04534]
GNB1 (2782): G protein subunit beta 1 [K04536]
GNB2 (2783): G protein subunit beta 2 [K04537]
GNB3 (2784): G protein subunit beta 3 [K07825]
GNG3 (2785): G protein subunit gamma 3 [K04540]
GNG4 (2786): G protein subunit gamma 4 [K04541]
GNG5 (2787): G protein subunit gamma 5 [K04542]
GNG7 (2788): G protein subunit gamma 7 [K04543]
GNG10 (2790): G protein subunit gamma 10 [K04545]
GNG11 (2791): G protein subunit gamma 11 [K04546]
GNGT1 (2792): G protein subunit gamma transducin 1 [K04548]
GNGT2 (2793): G protein subunit gamma transducin 2 [K04549]
KCNJ6 (3763): potassium inwardly rectifying channel subfamily J member 6 [K05000]
NSF (4905): N-ethylmaleimide sensitive factor, vesicle fusing ATPase [K06027; EC 3.6.4.6]
GNG13 (51764): G protein subunit gamma 13 [K04547]
PLCL1 (5334): phospholipase C like 1 (inactive) [K15375]
GNG2 (54331): G protein subunit gamma 2 [K07826]
SLC38A2 (54407): solute carrier family 38 member 2 [K14207]
PRKACA (5566): protein kinase cAMP-activated catalytic subunit alpha [K04345; EC 2.7.11.11]
PRKACB (5567): protein kinase cAMP-activated catalytic subunit beta [K04345; EC 2.7.11.11]
PRKACG (5568): protein kinase cAMP-activated catalytic subunit gamma [K04345; EC 2.7.11.11]
PRKCA (5578): protein kinase C alpha [K02677; EC 2.7.11.13]
PRKCB (5579): protein kinase C beta [K02677, K19662; EC 2.7.11.13, 2.7.11.13]
PRKCG (5582): protein kinase C gamma [K02677, K19663; EC 2.7.11.13, 2.7.11.13]
GABRQ (55879): gamma-aminobutyric acid type A receptor subunit theta [K05192]
GNG12 (55970): G protein subunit gamma 12 [K04347]
SLC12A5 (57468): solute carrier family 12 member 5 [K23967]
GNB4 (59345): G protein subunit beta 4 [K04538]
SLC6A1 (6529): solute carrier family 6 member 1 [K05034]
SLC6A11 (6538): solute carrier family 6 member 11 [K05044]
SLC6A12 (6539): solute carrier family 6 member 12 [K05045]
SLC6A13 (6540): solute carrier family 6 member 13 [K05046]
TRAK2 (66008): trafficking kinesin protein 2 [K15374]
SRC (6714): SRC proto-oncogene, non-receptor tyrosine kinase [K05704; EC 2.7.10.2]
CACNA1A (773): calcium voltage-gated channel subunit alpha1 A [K04344]
CACNA1B (774): calcium voltage-gated channel subunit alpha1 B [K04849]
CACNA1C (775): calcium voltage-gated channel subunit alpha1 C [K04850]
CACNA1D (776): calcium voltage-gated channel subunit alpha1 D [K04851]
CACNA1F (778): calcium voltage-gated channel subunit alpha1 F [K04853]
CACNA1S (779): calcium voltage-gated channel subunit alpha1 S [K04857]
SLC38A1 (81539): solute carrier family 38 member 1 [K14990]
HAP1 (9001): huntingtin associated protein 1 [K04647]
SLC38A5 (92745): solute carrier family 38 member 5 [K14992]
GNG8 (94235): G protein subunit gamma 8 [K04544]
GABBR2 (9568): gamma-aminobutyric acid type B receptor subunit 2 [K04615]

Compounds on the reference map, across all species:
L-Glutamate; 2-Oxoglutarate; Succinate; L-Glutamine; Calcium cation; Potassium cation; 4-Aminobutanoate; 3',5'-Cyclic AMP; Cl-

Network elements:
Transport of chloride, GABAA receptor (N01887): GABA -> GABR -> Cl-
GABA-GABBR-GNAI/O signaling pathway (N01888): GABA -> GABBR -> (GNAI,GNAO) -| ADCY
Gbeta/gamma-KCNJ signaling (N01889): (GNAI,GNAO) // (GNB+GNG) -> KCNJ
GABAA receptor trafficking (N01891)
GABA metabolism and transport in glia (N01892): GABA(extracellular) -- GAT2/3 -> GABA(cyto) -- ABAT -> Succinate -> Glutamate -- GLUL -> Glutamine(cyto) -- SNAT3/5 -> Glutamine(extracellular)
Glutamine metabolism and transport in neuron (N01893): Glutamine -- GLS -> Glutamate(cyto) -- GAD -> GABA(cyto) -- VGAT -> GABA(vesicular)
Gbeta/gamma-CACNA signaling (N01899): (GNAI,GNAO) // (GNB+GNG) -| CACNA1A/B

Drugs:
gamma-Aminobutyric acid (JAN); Alprazolam (JP18/USP/INN); Baclofen (JP18/USP/INN); Chlordiazepoxide (JP18/USP/INN); Clonazepam (JP18/USP/INN); Diazepam (JP18/USP/INN); Divalproex sodium (USP); Estazolam (JP18/USP/INN); Flurazepam (JAN/INN); Gabapentin (JAN/USP/INN); Halazepam (USAN/INN); Lorazepam (JP18/USP/INN); Temazepam (USP/INN); Meprobamate (JAN/USP/INN); Triazolam (JP18/USP/INN); Valproic acid (USP); Secobarbital (USP/INN); Quazepam (JAN/USP/INN); Oxazepam (JAN/USP/INN); Prazepam (JP18/USAN/INN); Pentobarbital (USP/INN); Pentobarbital sodium (JAN/USP); Phenobarbital (JP18/USP/INN); Zaleplon (JAN/USP/INN); Nitrazepam (JP18/USAN/INN); Glutethimide (JAN/INN); Vigabatrin (JAN/USP/INN); Topiramate (JAN/USP/INN); Propofol (JAN/USP/INN); Midazolam (JAN/USP/INN); Amobarbital (JP18/INN); Chlordiazepoxide hydrochloride (JAN/USP); Clorazepate dipotassium (JP18/USP); Flurazepam hydrochloride (USP); Midazolam hydrochloride (USAN); Flumazenil (JAN/USP/INN); Aprobarbital (INN); Butabarbital sodium (USP); Mephobarbital (JAN/USP); Phenobarbital sodium (JAN/USP/INN); Zolpidem tartrate (JP18/USP); Valproate sodium (USAN); Thiamylal sodium (JP18); Thiopental sodium (JP18/USP/INN); Hexobarbital (JAN/INN); Methyprylon (JAN/INN); Flunitrazepam (JP18/USAN/INN); Bromazepam (JP18/USAN/INN); Clobazam (JAN/USAN/INN); Tofisopam (JP18/INN); Cloxazolam (JP18/INN); Oxazolam (JP18/INN); Flutoprazepam (JP18/INN); Flutazolam (JAN/INN); Medazepam (JP18/INN); Ethyl loflazepate (JP18/INN); Secobarbital sodium (JAN/USP); Mexazolam (JAN/INN); Clotiazepam (JP18/INN); Fludiazepam (JP18/INN); Zopiclone (JP18/INN); Metharbital (JAN/INN); Flurazepam hydrochloride (JP18); Etizolam (JP18/INN); Rilmazafone hydrochloride hydrate (JP18); Nimetazepam (JAN/INN); Lormetazepam (JAN/USAN/INN); Barbital (JP18/INN); Brotizolam (JP18/USAN/INN); Haloxazolam (JP18/INN); Tiagabine hydrochloride (USP); Amobarbital sodium (JAN/USP); Pentobarbital calcium (JP18); Iomazenil (123I) (JAN/INN); Abecarnil (INN); Pagoclone (USAN/INN); Ocinaplon (USAN/INN); Butobarbital (BAN); Eszopiclone (JAN/USP/INN); Indiplon (USAN/INN); Adinazolam (USAN/INN); Adinazolam mesylate (USAN); Alpidem (USAN/INN); Bretazenil (USAN/INN); Butabarbital (USP); Clorazepate monopotassium (USAN); Colforsin (USAN/INN); Dextofisopam (USAN/INN); Fospropofol disodium (USAN); Gaboxadol (USAN/INN); Ganaxolone (USAN/INN); Ketazolam (USAN/INN); Levotofisopam (USAN/INN); Medazepam hydrochloride (USAN); Midazolam maleate (USAN); Panadiplon (USAN/INN); Pazinaclone (USAN/INN); Progabide (USAN/INN); Suritozole (USAN/INN); Thiamylal; Talbutal (INN); Barbexaclone (INN); Loprazolam (INN); Cinolazepam (INN); Clomethiazole (INN); Clomethiazole edisilate; Delorazepam (INN); Loprazolam mesilate; Nordazepam (INN); Phenobarbital diethylamine; Rilmazafone (INN); Sarmazenil (INN); Tiagabine (INN); Calcium valproate; Zolpidem (INN); Adipiplon (USAN); Arbaclofen placarbil (USAN/INN); Gabapentin enacarbil (JAN/USAN/INN); Arbaclofen (USAN); Remimazolam besylate (USAN); Brexanolone (USAN/INN); Cenobamate (JAN/USAN/INN); Remimazolam (USAN/INN); Darigabat (USAN); Valiloxybate (USAN); Alogabat (USAN); Cipepofol (USAN/INN)

Related pathways:
Citrate cycle (TCA cycle); Alanine, aspartate and glutamate metabolism; Endocytosis; Synaptic vesicle cycle

References:
Davis KL et al. Neuropsychopharmacology: The fifth generation of progress Lippincott Williams & Wikins (2002) doi:10.1002/hup.431
Farrant M and Kaila K. The cellular, molecular and ionic basis of GABA(A) receptor signalling. Prog Brain Res 160:59-87 (2007) doi:10.1016/S0079-6123(06)60005-8
Ben-Ari Y et al. GABAA, NMDA and AMPA receptors: a developmentally regulated 'menage a trois'. Trends Neurosci 20:523-9 (1997) PMID:9364667
Pinard A et al. GABAB receptors: physiological functions and mechanisms of diversity. Adv Pharmacol 58:231-55 (2010) doi:10.1016/S1054-3589(10)58010-4
Chalifoux JR and Carter AG. GABAB receptor modulation of synaptic function. Curr Opin Neurobiol 21:339-44 (2011) doi:10.1016/j.conb.2011.02.004
Padgett CL and Slesinger PA. GABAB receptor coupling to G-proteins and ion channels. Adv Pharmacol 58:123-47 (2010) doi:10.1016/S1054-3589(10)58006-2
Emson PC. GABA(B) receptors: structure and function. Prog Brain Res 160:43-57 (2007) doi:10.1016/S0079-6123(06)60004-6
Kornau HC. GABA(B) receptors and synaptic modulation. Cell Tissue Res 326:517-33 (2006) doi:10.1007/s00441-006-0264-7
Jacob TC et al. GABA(A) receptor trafficking and its role in the dynamic modulation of neuronal inhibition. Nat Rev Neurosci 9:331-43 (2008) doi:10.1038/nrn2370
Kneussel M. Dynamic regulation of GABA(A) receptors at synaptic sites. Brain Res Brain Res Rev 39:74-83 (2002) doi:10.1016/S0165-0173(02)00159-5
Luscher B et al. GABAA receptor trafficking-mediated plasticity of inhibitory synapses. Neuron 70:385-409 (2011) doi:10.1016/j.neuron.2011.03.024
Arancibia-Carcamo IL and Kittler JT. Regulation of GABA(A) receptor membrane trafficking and synaptic localization. Pharmacol Ther 123:17-31 (2009) doi:10.1016/j.pharmthera.2009.03.012
Bak LK et al. The glutamate/GABA-glutamine cycle: aspects of transport, neurotransmitter homeostasis and ammonia transfer. J Neurochem 98:641-53 (2006) doi:10.1111/j.1471-4159.2006.03913.x
Conti F et al. GABA transporters in the mammalian cerebral cortex: localization, development and pathological implications. Brain Res Brain Res Rev 45:196-212 (2004) doi:10.1016/j.brainresrev.2004.03.003
Brambilla P et al. GABAergic dysfunction in mood disorders. Mol Psychiatry 8:721-37, 715 (2003) doi:10.1038/sj.mp.4001362
Chebib M and Johnston GA. GABA-Activated ligand gated ion channels: medicinal chemistry and molecular biology. J Med Chem 43:1427-47 (2000) doi:10.1021/jm9904349
